PIK3CA (Homo sapiens): relations recorded in PathBank
Pathway Commons derived these pairs by rule from the database's reactions. Any PMIDs belong to those reactions, and may not test the pair.

PIK3CA catalyses a step that follows the step catalysed by ACACA; ACLY; GCK; GCLC; GCLM; NADK; PCCA; PCCB.
PIK3CA catalyses a step that precedes the step catalysed by ACACA; ADCY2; GCK; GCLC; GCLM; GNAS; MARS1; MAT2A; MAT2B; NADK; NADSYN1; PFKL; PKLR; PRPS1L1.